E3 ubiquitin ligase: RNF185 (ring finger protein 185)
Species: Homo sapiens
Database: UbiBrowser, known E3 ligase substrates
Description: E3 family: RING

Substrates (6):
- DVL2 (dishevelled segment polarity protein 2): The E3 ligase RNF185 negatively regulates osteogenic differentiation by targeting Dvl2 for degradation.; PMID 24727453
- ARL6IP5 (ARF like GTPase 6 interacting protein 5): In conclusion, our findings highlight the following: (1) RNF185 promotes GC metastasis by mediating JWA degradation via a ubiquitin-proteasome pathway; (2) the K158 site of JWA is essential for its ubiquitination in GC cells; PMID 29481911
- NUDT16L1 (nudix hydrolase 16 like 1): PMID 22199232
- CGAS (cyclic GMP-AMP synthase): RNF185 specifically catalyzed the K27-linked poly-ubiquitination of cGAS; PMID 28273161
- CFTR (CF transmembrane conductance regulator): PMID 22199232
- BNIP1 (BCL2 interacting protein 1): PMID 21931693
